Candidate Homo sapiens genes, from OCR of the figure and alias matching: PAM, LRIT1, SHCBP1, LYST, PTPRF

Caption: Mechanism of anthocyanin synthesis pathway response in C. semiserrata under Al stress
Paper: Physiological and Proteomic Changes in Camellia semiserrata in Response to Aluminum Stress. Junsen Cheng, et al. Genes (Basel). 2024 Jan;15(1). PMC10815133, F9
Pathway figure: Anthocyanin synthesis pathway response in C
